A) Principles of metabolic network analysis with [1-13C] glucose
Systems Analysis Unfolds the Relationship between the Phosphoketolase Pathway and Growth in Aspergillus nidulans . Gianni Panagiotou, et al. PLoS One. 2008;3(12):e3847. PMC2585806, F1

A) Principles of metabolic network analysis with [1-13C] glucose. The 13C labelling pattern of pyruvate is dependent on the active metabolic pathways. For instance, pyruvate formed in the EMP pathway contains 13C carbon in position 3, while activity of the PP pathway results in loss of labelled carbon. Pyruvate is the precursor of valine, which is incorporated into biomass. Based on the labelling pattern of valine and other proteinogenic amino acids the fluxes in the central carbon metabolism can be resolved. B) Major metabolic fluxes of the A. nidulans strains investigated. The two strains, A4 (WT) and AR1phkGP74 (PHK). IA indicates the presence of iodo acetate in the cultivation medium. All fluxes are relative to a glucose uptake rate of 100 moles (arbitrary number).
